[protein]-C-terminal carboxyl phosphoethanolamide-GPI(deacylinositol-H7) + H2O = [protein]-C-terminal carboxyl phosphoethanolamide-lysoGPI(deacylinositol-H7) + a fatty acid + H(+)
Rhea reaction RHEA:83847

Left side:
- [protein]-C-terminal carboxyl phosphoethanolamide-GPI(deacylinositol-H7): GENERIC:20211; reactive part a 6-[amino acid carboxyl end amidated-6-phosphoethanolamine-alpha-D-mannosyl-(1->2)-alpha-D-mannosyl-(1->6)-2-phosphoethanolamine-alpha-D-mannosyl-(1->4)-alpha-D-glucosaminyl]-1-(1-radyl,2-acyl-sn-glycero-3-phospho)-1D-myo-inositol residue (CHEBI:233273)
- H2O [water]: CHEBI:15377; formula H2O, charge 0; SMILES O
Right side:
- [protein]-C-terminal carboxyl phosphoethanolamide-lysoGPI(deacylinositol-H7): GENERIC:20230; reactive part a 6-[amino acid carboxyl end amidated-6-phosphoethanolamine-alpha-D-mannosyl-(1->2)-alpha-D-mannosyl-(1->6)-2-phosphoethanolamine-alpha-D-mannosyl-(1->4)-alpha-D-glucosaminyl]-1-(1-radyl-sn-glycero-3-phospho)-1D-myo-inositol residue (CHEBI:233420)
- a fatty acid [fatty acid anion]: CHEBI:28868; formula CO2R, charge -1; SMILES *C(=O)[O-]
- H(+) [hydron]: CHEBI:15378; formula H, charge 1; SMILES [H+]
Reaction SMILES (left to right): *N[C@@H]([3*])C(=O)NCCOP(=O)([O-])OC[C@H]1O[C@H](O[C@@H]2[C@@H](OC[C@H]3O[C@H](O[C@H]4[C@H](O)[C@@H]([NH3+])[C@@H](O[C@@H]5[C@@H](O)[C@H](O)[C@@H](O)[C@@H](O)[C@H]5OP(=O)([O-])OC[C@H](CO[1*])OC([2*])=O)O[C@@H]4CO)[C@@H](OP(=O)([O-])OCC[NH3+])[C@@H](O)[C@@H]3O)O[C@H](CO)[C@@H](O)[C@@H]2O)[C@@H](O)[C@@H](O)[C@@H]1O.[H]O[H]>>*N[C@@H]([3*])C(=O)NCCOP(=O)([O-])OC[C@H]1O[C@H](O[C@@H]2[C@@H](OC[C@H]3O[C@H](O[C@H]4[C@H](O)[C@@H]([NH3+])[C@@H](O[C@@H]5[C@@H](O)[C@H](O)[C@@H](O)[C@@H](O)[C@H]5OP(=O)([O-])OC[C@@H](O)CO[1*])O[C@@H]4CO)[C@@H](OP(=O)([O-])OCC[NH3+])[C@@H](O)[C@@H]3O)O[C@H](CO)[C@@H](O)[C@@H]2O)[C@@H](O)[C@@H](O)[C@@H]1O.*C(=O)[O-].[H+]
Status: preliminary, chemically balanced.
Comment: Indirect evidence based on complementation studies.

Enzymes curated in Swiss-Prot (7 proteins, 7 organisms):
- Bos taurus (Bovine): PGAP3, GPI-specific phospholipase A2-like PGAP3 (A7YWP2; physiological direction left-to-right; by similarity)
- Cricetulus griseus (Chinese hamster) (Cricetulus barabensis griseus): PGAP3, GPI-specific phospholipase A2-like PGAP3 (A2V7M9; physiological direction left-to-right; curator inference; PMID:17314402)
- Danio rerio (Zebrafish) (Brachydanio rerio): pgap3, GPI-specific phospholipase A2-like PGAP3 (A8WFS8; physiological direction left-to-right; by similarity)
- Homo sapiens (Human): PGAP3, GPI-specific phospholipase A2-like PGAP3 (Q96FM1; physiological direction left-to-right; curator inference; PMID:24439110)
- Mus musculus (Mouse): Pgap3, GPI-specific phospholipase A2-like PGAP3 (A2A559; physiological direction left-to-right; by similarity)
- Xenopus laevis (African clawed frog): pgap3, GPI-specific phospholipase A2-like PGAP3 (Q68EV0; physiological direction left-to-right; by similarity)
- Xenopus tropicalis (Western clawed frog) (Silurana tropicalis): pgap3, GPI-specific phospholipase A2-like PGAP3 (Q0VFE3; physiological direction left-to-right; by similarity)

Literature: PMID:17314402
